Lithium sulfate
KEGG drug D08137
Also called: Lithionit (TN)

[Properties]
* Formula: SO4. 2Li
* Exact mass: 109.9837
* Mol weight: 110.00

[Efficacy]
* Antimanic

[Interactions]
* Drug interaction

[Classification]
* Anatomical Therapeutic Chemical (ATC) classification > N NERVOUS SYSTEM > N05 PSYCHOLEPTICS > N05A ANTIPSYCHOTICS > N05AN Lithium > N05AN01 Lithium

[Comment]
* ATC code: N05AN01
* Chemical structure group: DG00903
* Product (DG00903): D00801<JP/US> D04749<US>

[Cross-references]
* CAS: 10377-48-7
* PubChem: 96024827
* ChEBI: 53474
* LigandBox: D08137
* J-GLOBAL: J43.864B
